Baicalin regulates stem cells as a creative point in the treatment of climacteric syndrome
Baicalin regulates stem cells as a creative point in the treatment of climacteric syndrome. Qian Wei, et al. Front Pharmacol. 2022;13:986436. PMC9666758, F3

(A) Representative scheme illustrating the Hippo Signaling pathway. (B) Representative scheme illustrating Baicalin’s role in the proliferation of CSCs by regulating the Hippo Signaling pathway.

Possible Homo sapiens genes, matched automatically to the figure's text: AMOT, RASSF6, FGFR4, NF2, SAV1, MST1
